RHEA:44892: an N-(2-hydroxyacyl)-sphinganine + UDP-alpha-D-galactose = an N-(2-hydroxyacyl)-beta-D-galactosyl-sphinganine + UDP + H(+)

Left side:
- an N-(2-hydroxyacyl)-sphinganine [N-(2-hydroxyacyl)sphinganine]: CHEBI:83247; formula C20H40NO4R, charge 0; SMILES *C(O)C(=O)N[C@@H](CO)[C@H](O)CCCCCCCCCCCCCCC
- UDP-alpha-D-galactose [UDP-α-D-galactose(2−)]: CHEBI:66914; formula C15H22N2O17P2, charge -2; SMILES O=c1ccn([C@@H]2O[C@H](COP(=O)([O-])OP(=O)([O-])O[C@H]3O[C@H](CO)[C@H](O)[C@H](O)[C@H]3O)[C@@H](O)[C@H]2O)c(=O)[nH]1
Right side:
- an N-(2-hydroxyacyl)-beta-D-galactosyl-sphinganine [N-(2-hydroxyacyl)-β-D-galactosylsphinganine]: CHEBI:83249; formula C26H50NO9R, charge 0; SMILES *C(O)C(=O)N[C@@H](CO[C@@H]1O[C@H](CO)[C@H](O)[C@H](O)[C@H]1O)[C@H](O)CCCCCCCCCCCCCCC
- UDP [UDP(3−)]: CHEBI:58223; formula C9H11N2O12P2, charge -3; SMILES O=c1ccn([C@@H]2O[C@H](COP(=O)([O-])OP(=O)([O-])[O-])[C@@H](O)[C@H]2O)c(=O)[nH]1
- H(+) [hydron]: CHEBI:15378; formula H, charge 1; SMILES [H+]
Reaction SMILES (left to right): *C(O)C(=O)N[C@@H](CO)[C@H](O)CCCCCCCCCCCCCCC.O=C1C=CN([C@@H]2O[C@H](COP(=O)([O-])OP(=O)([O-])O[C@H]3O[C@H](CO)[C@H](O)[C@H](O)[C@H]3O)[C@@H](O)[C@H]2O)C(=O)N1>>*C(O)C(=O)N[C@@H](CO[C@@H]1O[C@H](CO)[C@H](O)[C@H](O)[C@H]1O)[C@H](O)CCCCCCCCCCCCCCC.O=C1C=CN([C@@H]2O[C@H](COP(=O)([O-])OP(=O)([O-])[O-])[C@@H](O)[C@H]2O)C(=O)N1.[H+]
Status: approved, chemically balanced.
General form of 1 reaction(s):
- N-(2-hydroxy-hexanoyl)-sphinganine + UDP-alpha-D-galactose = N-(2-hydroxyhexanoyl)-beta-D-galactosylsphinganine + UDP + H(+) (RHEA:43404)

Literature: PMID:8713090
